EC 1.14.12.5: 5-pyridoxate dioxygenase (BRENDA)
Class: Oxidoreductases > Acting on paired donors, with incorporation or reduction of molecular oxygen > With NADH or NADPH as one donor, and incorporation of two atoms of oxygen into the other donor
transferred to EC 1.14.13.241